Increased, OXPHOS
Key event 2351, AOP-Wiki

Level of organisation: Cellular
Upstream events: Decreased, Glycolysis
Downstream events: Increased, MMP

Part of:
- DBDPE-induced DNA strand breaks and LDH activity inhibition leading to population growth rate decline via energy metabolism disrupt and apoptosis (AOP 592, as key event)